MNXR145679: R07601

Reaction: CO2 + 3-Methyl-1-hydroxybutyl-ThPP = 4 H(+) + thiamine diphosphate + 4-methyl-2-oxopentanoate
Mass and charge balanced.
Compounds:
- CO2 (MNXM13; chebi:16526), CO2, charge 0, SMILES O=C=O
- 3-Methyl-1-hydroxybutyl-ThPP (MNXM739428; chebi:80220), C17H29N4O8P2S, charge 1, SMILES CC1=NC(N)=C(C[N+]2=C(C(O)CC(C)C)SC(CCOP(=O)(O)OP(=O)(O)O)=C2C)C=N1
- H(+) (MNXM1; mnx:PROTON), H, charge 1, SMILES [H+]
- thiamine diphosphate (MNXM256; chebi:58937), C12H16N4O7P2S, charge -2, SMILES CC1=NC(N)=C(C[N+]2=CSC(CCOP(=O)([O-])OP(=O)([O-])[O-])=C2C)C=N1
- 4-methyl-2-oxopentanoate (MNXM404; chebi:17865), C6H9O3, charge -1, SMILES CC(C)CC(=O)C(=O)[O-]
EC numbers: 1.2.4.4 (3-methyl-2-oxobutanoate dehydrogenase (2-methylpropanoyl-transferring))

The same reaction in each source database:
- KEGG R07601: 4-Methyl-2-oxopentanoate + Thiamin diphosphate <=> 3-Methyl-1-hydroxybutyl-ThPP + CO2
- ModelSEED rxn07432 (R07601; 3-methyl-2-oxobutanoate dehydrogenase, 4-Methyl-2-oxopentanoate transforming): TPP + H+ + 4MOP = CO2 + 3-Methyl-1-hydroxybutyl-TPP
- ModelSEED rxn35554 (3-methyl-2-oxobutanoate dehydrogenase, 4-Methyl-2-oxopentanoate transforming; R_MOD_LPAREN_4mop_RPAREN_): TPP + H+ + 4MOP = CO2 + 3-Methyl-1-hydroxybutyl-TPP
- VMH 4MOPDC2: h + Thiamine diphosphate + 4-methyl-2-oxopentanoate => Carbon dioxide + 3-Methyl-1-hydroxybutyl-TPP
